Organism: Mammalia
Source: CORUM 5.0

Subunits:
NCOA2
Rxra
Thrb

Complex: NCOA2-Rxra-Thrb complex